Reaction: CMP-N-acetylneuraminate + Lactosamine <-> CMP + N-Acetylneuraminyl lactosamine (SABIO-RK)

Homo sapiens: beta-galactoside alpha-2,6-sialyltransferase (EC 2.4.99.1), ST6GAL1 (P15907). Source: Universal phosphatase-coupled glycosyltransferase assay (PMID 21081508).
  Lactosamine + CMP-N-acetylneuraminate => N-Acetylneuraminyl lactosamine + CMP; rate law Michaelis-Menten; recombinant; 22 °C; Km(Lactosamine) 0.0018 ± 0.0004 M, Vmax 8.267e-06 ± 6.333e-07 mol s^-1 g^-1, concentration(CMP-N-acetylneuraminate) 0.0002 M, concentration(Lactosamine) 0 to 0.01 M
  CMP-N-acetylneuraminate + Lactosamine => N-Acetylneuraminyl lactosamine + CMP; rate law Michaelis-Menten; recombinant; 22 °C; Vmax 1.183e-05 ± 2.667e-07 mol s^-1 g^-1, concentration(Lactosamine) 0.001 M, kcat 0.7733 s^-1, Km(CMP-N-acetylneuraminate) 0.00053 ± 4e-05 M, concentration(CMP-N-acetylneuraminate) 0 to 0.005 M, kcat/Km(CMP-N-acetylneuraminate) 1458 M^-1 s^-1
  Lactosamine + CMP-N-acetylneuraminate => CMP + N-Acetylneuraminyl lactosamine